enabled by ATS1 Scer
Organism: Saccharomyces cerevisiae S288C
Type: Gene Ontology causal activity model

Activities:
1. activity of ATS1 [mutant phenotype: PMID 37662670]
   is causally upstream of or within protein histidyl modification to diphthamide [mutant phenotype: PMID 37662670]

Gene products: ATS1